Reaction: H2O + n Poly(epsilon-caprolactone) <-> 6-Hydroxyhexanoate + n-1 Poly(epsilon-caprolactone) (SABIO-RK)